Regulated entity: TNPO1
Type: protein
Organism: Homo sapiens
Identifier: Q92973
Protein name: Transportin-1

Curated causal relations that act on it:
- RANBP2 (E3 SUMO-protein ligase RanBP2) up-regulates the activity of TNPO1 by binding.
  Evidence (PMID 32161167; Homo sapiens, U2-OS cell): Nup358(806–1306), but not other regions, efficiently recruits importin β and transportin 1